Pathway figure: EGFRex20ins TKI resistance
Paper: Tackling Drug Resistance in EGFR Exon 20 Insertion Mutant Lung Cancer. Laura Pacini, et al. Pharmgenomics Pers Med. 2021;14:301-317. PMC7955704, F2
Automatic matches of the figure's words to Homo sapiens gene names (unchecked): EGFR, ERBB4, CDK6
Automatic matches of the figure's words to Mus musculus gene names (unchecked): Egfr, Erbb4, ras, Pik3ca, Cdk6

Caption: Mechanisms of EGFRex20ins TKI resistance. Evidence from the use of poziotinib in patients and in pre-clinical models suggests drug resistance can be driven by (A) acquisition of secondary on-target mutations in EGFR or (B) mutations or amplification in other oncogenic pathway proteins that result in activation of compensatory bypass pathways including the PI3K/AKT pathway, RAS/MAPK pathway, alternative RTKs and cell cycle genes.
